OptFlux repository model iCyj826: glycerol degradation V
Organism: an organism that the file does not name
1 reaction and 2 genes.
The model file names no subsystems; reactions are grouped by the subsystem or pathway that their identifiers have in BiGG, VMH, KEGG or MetaCyc, so a group may be only a fragment of its pathway.

1. Phosphoenolpyruvate:glycerone phosphotransferase (rxn00745), EC 2.7.1.121
   Phosphoenolpyruvate + Glycerone → Pyruvate + Glycerone-phosphate  (cytosol)
   Genes: (Cyan7822_0574) and (Cyan7822_0576)

Genes: Cyan7822_0574, Cyan7822_0576